# (Gal)3 (Glc)1 (GlcNAc)3 (Man)3
KEGG glycan G04343

Properties
* Mass: 1762.6
* Composition: (Gal)3 (Glc)1 (GlcNAc)3 (Man)3

Cross-references
* CCSD
* GlyTouCan: G55579PN
* JCGGDB: JCGG-STR010884
